(R)-Dihydrodaidzein <=> O-Desmethylangolensin
KEGG reaction R13060

[Equation]
(R)-Dihydrodaidzein <=> O-Desmethylangolensin

[Compounds]
(R)-Dihydrodaidzein (C22556, C15H12O4)
O-Desmethylangolensin (C22559, C15H14O4)

[Substrate-product pairs]
(R)-Dihydrodaidzein / O-Desmethylangolensin (RC03575)

[Pathways]
Degradation of flavonoids (map00946)

[Comment]
unclear reaction

[References]
Mace TA et al. Soy isoflavones and their metabolites modulate cytokine-induced natural killer cell function. Sci Rep 9:5068 (2019) PMID:30911044
